Organism: Homo sapiens
Source: CORUM
Cell line: LNCaP cells
Purification: coimmunoprecipitation
Reference: PMID 17108144

Subunits (3):
- RACK1 (receptor for activated C kinase 1): Small ribosomal subunit protein RACK1
- SRC (SRC proto-oncogene, non-receptor tyrosine kinase): Proto-oncogene tyrosine-protein kinase Src
- AR (androgen receptor): Androgen receptor

Complex: AR-RACK1-SRC complex
RACK1 facilitates the interaction between the androgen receptor (AR) and SRC, which results in increased tyrosine phosphorylation of the AR. Tyrosine phosphorylation by SRC is important for AR nuclear translocation.
Functions: nucleus; regulation of DNA-templated transcription; response to testosterone; cellular response to steroid hormone stimulus
Disease: Down-regulation of RACK1 by short interfering RNA inhibits growth and stimulates prostate-specific antigen transcription in androgen-treated prostate cancer cells.
Drugs: Using gene expression experiments in LNCaP cells, it was shown that (the non-FDA approved drug) Metribolone (R1881) increases the formation of the AR-RACK1-SRC complex (PMID: 17108144). The clinically approved drugs both, dasatinib and bosutinib, are Src/Abl kinase inhibitor drugs and induce anti-inflammatory macrophages by inhibiting the salt-inducible kinases (PMID: 24692691; 25351958). Dasatinib potently inhibits the proliferation of many Triple-negative breast cancer (TNBC) cell lines. Bosutinib reduced the efficacy of Dasatinib in triple-negative breast cancer cell lines (PMID: 24692691).
